A KEGG reference pathway (all organisms)

Compounds:
- Y 23684 (C14838)

Name of this pathway: Anxiolytics
KEGG reference pathway map07030
Class: Pathway map

References:
- Sano T et al. [Medicinal Chemistry, an Introduction (7th ed)] (In Japanese) Nankodo (2002)
- Walter S. Drug Discovery: A History Wiley (2005)
- Bertram GK (ed). Basic & Clinical Pharmacology (9th ed) Lange (2004)
- Rickels K et al. A double-blind, placebo-controlled trial of abecarnil and diazepam in the treatment of patients with generalized anxiety disorder. J Clin Psychopharmacol 20:12-8 (2000) doi:10.1097/00004714-200002000-00004
- Sternbach LH. The benzodiazepine story. J Med Chem 22:1-7 (1979) PMID:34039
- Johnston GA. GABAA receptor pharmacology. Pharmacol Ther 69:173-98 (1996) PMID:8783370
- Michael Kaplan E and DuPont RL. Benzodiazepines and anxiety disorders: a review for the practicing physician. Curr Med Res Opin 21:941-50 (2005) doi:10.1185/030079905X48401
- Bateson A. Pagoclone Indevus. Curr Opin Investig Drugs 4:91-5 (2003)
- PubMed ids linked to this entry: 10653203, 12625036, 15969894, 8783370, 34039
